Curated chemical-gene interactions, Comparative Toxicogenomics Database
Organism: Homo sapiens

The compound results in increased activity of protein:
- CASP3, IDH2, SOD2 (PMID 29800573)

The compound results in decreased expression of protein:
- HIF1A (PMID 29800573)

Interactions in context:
- the compound inhibits the reaction [Oxygen deficiency promotes the reaction [HIF1A protein binds to ARNT protein]] (PMID 29800573)
- dorsomorphin inhibits the reaction [the compound results in decreased expression of HIF1A protein] (PMID 29800573)
- SIRT3 protein inhibits the reaction [the compound results in decreased expression of HIF1A protein] (PMID 29800573)
- the compound inhibits the reaction [Oxygen deficiency affects the localization of HIF1A protein] (PMID 29800573)
- SIRT2 protein affects the reaction [the compound results in increased activity of IDH2 protein] (PMID 29800573)
- SIRT2 protein affects the reaction [the compound results in increased activity of SOD2 protein] (PMID 29800573)

Effects on cell and tissue processes:
- dorsomorphin inhibits the reaction [the compound results in increased apoptotic process], in HeLa Cells (PMID 29800573)
- SIRT3 protein inhibits the reaction [the compound results in increased apoptotic process], in HeLa Cells (PMID 29800573)
- the compound results in increased apoptotic process, in HeLa Cells (PMID 29800573)
- the compound results in decreased ATP biosynthetic process, in HeLa Cells (PMID 29800573)
- dorsomorphin inhibits the reaction [the compound results in decreased cell population proliferation], in HeLa Cells (PMID 29800573)
- SIRT3 protein inhibits the reaction [the compound results in decreased cell population proliferation], in HeLa Cells (PMID 29800573)
- the compound results in decreased cell population proliferation, in HeLa Cells (PMID 29800573)
- the compound results in increased lipid droplet formation, in HeLa Cells (PMID 29800573)
- the compound results in increased reactive oxygen species biosynthetic process, in HeLa Cells, Mitochondria (PMID 29800573)

Compound: vosaroxin (MeSH C485113)
